Category: DNA repair
Organism: Homo sapiens
Source: CancerSEA, state

Members (119):
1. ALKBH2, ALKBH3, APEX1, ATM, ATR, BLM, BRCA1, BRCA2, BRIP1, CCNH, CCNO, CDK7, CETN2, DDB1, DDB2, ERCC1, ERCC2, ERCC3, ERCC4, ERCC8, EXO1, FANCA, FANCB, FANCC, FANCD2, FANCE, FANCF, FANCG, FANCL, FANCM, FEN1, GTF2H1, GTF2H3, GTF2H4, GTF2H5, H2AX, HMGB1, HMGB2, LIG1, LIG3, LIG4, MAD2L2, MBD4, MGMT, MNAT1, MPG, MRE11, MUTYH, NBN, NTHL1
2. OGG1, PALB2, PARP1, PCNA, POLA1, POLB, POLD1, POLD2, POLD3, POLD4, POLE, POLE2, POLH, POLI, POLK, POLL, POLN, POLR2C, POLR2D, POLR2E, POLR2F, POLR2G, POLR2H, POLR2I, POLR2J, POLR2K, PRKDC, RAD23B, RAD50, RAD51AP1, RAD51B, RAD51C, RAD51D, RAD52, REV1, REV3L, RFC1, RFC2, RFC3, RFC4, RFC5, RIF1, RPA1, RPA2, RPA3, RPS27A, RRM2B, SIRT1, SMUG1, SSRP1
3. TDG, TDP1, TOP3A, TP53, TP53BP1, UBA52, UBE2N, UBE2V2, WRN, WRNIP1, XAB2, XPA, XPC, XRCC1, XRCC2, XRCC3, XRCC4, XRCC5, XRCC6